3-O-(N-acetyl-beta-D-glucosaminyl)-L-threonyl-[protein] (cpd42263) in ModelSEED biochemistry

Formed in:
- UDP-N-acetylglucosamine + L-threonyl-[protein] <=> UDP + H+ + 3-O-(N-acetyl-beta-D-glucosaminyl)-L-threonyl-[protein] (rxn52714)
Consumed in:
- H2O + 3-O-(N-acetyl-beta-D-glucosaminyl)-L-threonyl-[protein] <=> N-Acetyl-D-glucosamine + L-threonyl-[protein] (rxn52710)